Organism: Pseudomonas aeruginosa PAO1
General function: Involved in transferase activity, transferring acyl groups other than amino-acyl groups
Specific function: Catalyzes the condensation reaction of fatty acid synthesis by the addition to an acyl acceptor of two carbons from malonyl-ACP. Has a preference for short chain acid substrates and may function to supply the octanoic substrates for lipoic acid biosynthesis

Reactions:
Acetyl-[acyl-carrier protein] + Malonyl-[acyl-carrier protein] <=> Acetoacetyl-[acp] + Carbon dioxide + Acyl-carrier protein
Dodecanoyl-[acyl-carrier protein] + Malonyl-[acyl-carrier protein] <=> 3-Oxotetradecanoyl-[acp] + Carbon dioxide + Acyl-carrier protein
Butyryl-[acp] + Malonyl-[acyl-carrier protein] <=> 3-Oxohexanoyl-[acp] + Carbon dioxide + Acyl-carrier protein
Hexanoyl-[acp] + Malonyl-[acyl-carrier protein] <=> 3-Oxooctanoyl-[acp] + Carbon dioxide + Acyl-carrier protein
Octanoyl-[acp] + Malonyl-[acyl-carrier protein] <=> 3-Oxodecanoyl-[acp] + Carbon dioxide + Acyl-carrier protein
Decanoyl-[acp] + Malonyl-[acyl-carrier protein] <=> 3-Oxododecanoyl-[acp] + Carbon dioxide + Acyl-carrier protein
Tetradecanoyl-[acp] + Malonyl-[acyl-carrier protein] <=> 3-Oxohexadecanoyl-[acp] + Carbon dioxide + Acyl-carrier protein
Hexadecanoyl-[acp] + Malonyl-[acyl-carrier protein] <=> 3-Oxostearoyl-[acp] + Acyl-carrier protein + Carbon dioxide
a malonyl-[acp] + a malonyl-[acp] methyl ester => Carbon dioxide + [ACP] + 3-Ketoglutaryl-[acp] methyl ester
a malonyl-[acp] + Glutaryl-[acp] methyl ester => a holo-[acyl-carrier protein] + Carbon dioxide + 3-Ketopimeloyl-[acp] methyl ester
a malonyl-[acp] + Hydrogen ion + an acetyl-[acp] => Carbon dioxide + a holo-[acyl-carrier protein] + acetoacetyl-[acp]
a palmitoleoyl-[acp]? + a malonyl-[acp] + Hydrogen ion => a holo-[acyl-carrier protein] + Carbon dioxide + 3-oxo-cis-vaccenoyl-[acp]?
Butyryl-ACP (n-C4:0ACP) + Hydrogen ion + Malonyl-[acyl-carrier protein] => 3 -Oxohexanoyl-[acyl-carrier protein] + acyl carrier protein + Carbon dioxide
Decanoyl-ACP (n-C10:0ACP) + Hydrogen ion + Malonyl-[acyl-carrier protein] => 3 -Oxododecanoyl-[acyl-carrier protein] + acyl carrier protein + Carbon dioxide
Hydrogen ion + Malonyl-[acyl-carrier protein] + Palmitoyl-ACP (n-C16:0ACP) => 3 -Oxooctadecanoyl-[acyl-carrier protein] + acyl carrier protein + Carbon dioxide
Acetyl-ACP + Hydrogen ion + Malonyl-[acyl-carrier protein] => acyl carrier protein + Acetoacetyl-ACP + Carbon dioxide
Dodecanoyl-ACP (n-C12:0ACP) + Hydrogen ion + Malonyl-[acyl-carrier protein] => 3 -Oxotetradecanoyl-[acyl-carrier protein] + acyl carrier protein + Carbon dioxide
Hydrogen ion + Hexanoyl-ACP (n-C6:0ACP) + Malonyl-[acyl-carrier protein] => 3 -Oxooctanoyl-[acyl-carrier protein] + acyl carrier protein + Carbon dioxide
Hydrogen ion + Malonyl-[acyl-carrier protein] + Myristoyl-ACP (n-C14:0ACP) => 3 -Oxohexadecanoyl-[acyl-carrier protein] + acyl carrier protein + Carbon dioxide
Hydrogen ion + Malonyl-[acyl-carrier protein] + Octanoyl-ACP (n-C8:0ACP) => 3 -Oxodecanoyl-[acyl-carrier protein] + acyl carrier protein + Carbon dioxide
Hydrogen ion + cis-hexadec-9-enoyl-[acyl-carrier protein] (n-C16:1) + Malonyl-[acyl-carrier protein] => 3 -oxo-cis-vacc-11-enoyl-[acyl-carrier protein] + acyl carrier protein + Carbon dioxide
(Z)-hexadec-11-enoyl-[acyl-carrier-protein] + malonyl-[acyl-carrier-protein] => (Z)-3-oxooctadec-13-enoyl-[acyl-carrier-protein] + Carbon dioxide + [acyl-carrier-protein]
an acetyl-[acp] + a malonyl-[acp] + H+ => a holo-[acyl-carrier protein] + an acetoacetyl-[acp] + CO2

Metabolites:
Carbon dioxide; Heptadecenoic acid; Hydrogen ion; malonyl-CoA methyl ester; Margaric acid

Gene Ontology:
Function: catalytic activity; transferase activity; transferase activity, transferring acyl groups; transferase activity, transferring acyl groups other than amino-acyl groups
Process: biosynthetic process; carboxylic acid metabolic process; cellular metabolic process; fatty acid biosynthetic process; fatty acid metabolic process; metabolic process; monocarboxylic acid metabolic process; organic acid metabolic process; oxoacid metabolic process

Protein: 3-oxoacyl-[acyl-carrier-protein] synthase 2 (fabF, PA2965); also called 3-oxoacyl-[acyl-carrier-protein] synthase II, Beta-ketoacyl-ACP synthase II, KAS II